4-(5-benzo(1,3)dioxol-5-yl-4-pyridin-2-yl-1H-imidazol-2-yl)benzamide (part 76 of 119)
Homo sapiens, Comparative Toxicogenomics Database, MeSH C459179

- [NOG protein co-treated with entinostat co-treated with dorsomorphin co-treated with 4-(5-benzo(1,3)dioxol-5-yl-4-pyridin-2-yl-1H-imidazol-2-yl)benzamide] results in increased expression of RASGEF1A mRNA (PMID 27188386)
- [NOG protein co-treated with entinostat co-treated with dorsomorphin co-treated with 4-(5-benzo(1,3)dioxol-5-yl-4-pyridin-2-yl-1H-imidazol-2-yl)benzamide] results in increased expression of RASGRF2 mRNA (PMID 27188386)
- [NOG protein co-treated with entinostat co-treated with dorsomorphin co-treated with 4-(5-benzo(1,3)dioxol-5-yl-4-pyridin-2-yl-1H-imidazol-2-yl)benzamide] results in increased expression of RASGRP2 mRNA (PMID 27188386)
- [NOG protein co-treated with entinostat co-treated with dorsomorphin co-treated with 4-(5-benzo(1,3)dioxol-5-yl-4-pyridin-2-yl-1H-imidazol-2-yl)benzamide] results in increased expression of RASL11B mRNA (PMID 27188386)
- [NOG protein co-treated with entinostat co-treated with dorsomorphin co-treated with 4-(5-benzo(1,3)dioxol-5-yl-4-pyridin-2-yl-1H-imidazol-2-yl)benzamide] results in increased expression of RASL12 mRNA (PMID 27188386)
- [NOG protein co-treated with entinostat co-treated with dorsomorphin co-treated with 4-(5-benzo(1,3)dioxol-5-yl-4-pyridin-2-yl-1H-imidazol-2-yl)benzamide] results in increased expression of RASSF3 mRNA (PMID 27188386)
- [NOG protein co-treated with entinostat co-treated with dorsomorphin co-treated with 4-(5-benzo(1,3)dioxol-5-yl-4-pyridin-2-yl-1H-imidazol-2-yl)benzamide] results in increased expression of RASSF5 mRNA (PMID 27188386)
- [NOG protein co-treated with entinostat co-treated with dorsomorphin co-treated with 4-(5-benzo(1,3)dioxol-5-yl-4-pyridin-2-yl-1H-imidazol-2-yl)benzamide] results in increased expression of RBFOX3 mRNA (PMID 27188386)
- [NOG protein co-treated with entinostat co-treated with dorsomorphin co-treated with 4-(5-benzo(1,3)dioxol-5-yl-4-pyridin-2-yl-1H-imidazol-2-yl)benzamide] results in increased expression of RBM47 mRNA (PMID 27188386)
- [NOG protein co-treated with entinostat co-treated with dorsomorphin co-treated with 4-(5-benzo(1,3)dioxol-5-yl-4-pyridin-2-yl-1H-imidazol-2-yl)benzamide] results in increased expression of RBP7 mRNA (PMID 27188386)
- [NOG protein co-treated with entinostat co-treated with dorsomorphin co-treated with 4-(5-benzo(1,3)dioxol-5-yl-4-pyridin-2-yl-1H-imidazol-2-yl)benzamide] results in increased expression of RBPMS2 mRNA (PMID 27188386)
- [NOG protein co-treated with entinostat co-treated with dorsomorphin co-treated with 4-(5-benzo(1,3)dioxol-5-yl-4-pyridin-2-yl-1H-imidazol-2-yl)benzamide] results in increased expression of RBPMS mRNA (PMID 27188386)
- [NOG protein co-treated with entinostat co-treated with dorsomorphin co-treated with 4-(5-benzo(1,3)dioxol-5-yl-4-pyridin-2-yl-1H-imidazol-2-yl)benzamide] results in increased expression of RET mRNA (PMID 27188386)
- [NOG protein co-treated with entinostat co-treated with dorsomorphin co-treated with 4-(5-benzo(1,3)dioxol-5-yl-4-pyridin-2-yl-1H-imidazol-2-yl)benzamide] results in increased expression of RGL3 mRNA (PMID 27188386)
- [NOG protein co-treated with entinostat co-treated with dorsomorphin co-treated with 4-(5-benzo(1,3)dioxol-5-yl-4-pyridin-2-yl-1H-imidazol-2-yl)benzamide] results in increased expression of RGN mRNA (PMID 27188386)
- [NOG protein co-treated with entinostat co-treated with dorsomorphin co-treated with 4-(5-benzo(1,3)dioxol-5-yl-4-pyridin-2-yl-1H-imidazol-2-yl)benzamide] results in increased expression of RGS5 mRNA (PMID 27188386)
- [NOG protein co-treated with entinostat co-treated with dorsomorphin co-treated with 4-(5-benzo(1,3)dioxol-5-yl-4-pyridin-2-yl-1H-imidazol-2-yl)benzamide] results in increased expression of RHBDL3 mRNA (PMID 27188386)
- [NOG protein co-treated with entinostat co-treated with dorsomorphin co-treated with 4-(5-benzo(1,3)dioxol-5-yl-4-pyridin-2-yl-1H-imidazol-2-yl)benzamide] results in increased expression of RHOF mRNA (PMID 27188386)
- [NOG protein co-treated with entinostat co-treated with dorsomorphin co-treated with 4-(5-benzo(1,3)dioxol-5-yl-4-pyridin-2-yl-1H-imidazol-2-yl)benzamide] results in increased expression of RHOQ mRNA (PMID 27188386)
- [NOG protein co-treated with entinostat co-treated with dorsomorphin co-treated with 4-(5-benzo(1,3)dioxol-5-yl-4-pyridin-2-yl-1H-imidazol-2-yl)benzamide] results in increased expression of RHPN2 mRNA (PMID 27188386)
- [NOG protein co-treated with entinostat co-treated with dorsomorphin co-treated with 4-(5-benzo(1,3)dioxol-5-yl-4-pyridin-2-yl-1H-imidazol-2-yl)benzamide] results in increased expression of RIMS3 mRNA (PMID 27188386)
- [NOG protein co-treated with entinostat co-treated with dorsomorphin co-treated with 4-(5-benzo(1,3)dioxol-5-yl-4-pyridin-2-yl-1H-imidazol-2-yl)benzamide] results in increased expression of RIPK4 mRNA (PMID 27188386)
- [NOG protein co-treated with entinostat co-treated with dorsomorphin co-treated with 4-(5-benzo(1,3)dioxol-5-yl-4-pyridin-2-yl-1H-imidazol-2-yl)benzamide] results in increased expression of RIPOR2 mRNA (PMID 27188386)
- [NOG protein co-treated with entinostat co-treated with dorsomorphin co-treated with 4-(5-benzo(1,3)dioxol-5-yl-4-pyridin-2-yl-1H-imidazol-2-yl)benzamide] results in increased expression of RNF144B mRNA (PMID 27188386)
- [NOG protein co-treated with entinostat co-treated with dorsomorphin co-treated with 4-(5-benzo(1,3)dioxol-5-yl-4-pyridin-2-yl-1H-imidazol-2-yl)benzamide] results in increased expression of RNF150 mRNA (PMID 27188386)
- [NOG protein co-treated with entinostat co-treated with dorsomorphin co-treated with 4-(5-benzo(1,3)dioxol-5-yl-4-pyridin-2-yl-1H-imidazol-2-yl)benzamide] results in increased expression of RNF43 mRNA (PMID 27188386)
- [NOG protein co-treated with entinostat co-treated with dorsomorphin co-treated with 4-(5-benzo(1,3)dioxol-5-yl-4-pyridin-2-yl-1H-imidazol-2-yl)benzamide] results in increased expression of ROR1 mRNA (PMID 27188386)
- [NOG protein co-treated with entinostat co-treated with dorsomorphin co-treated with 4-(5-benzo(1,3)dioxol-5-yl-4-pyridin-2-yl-1H-imidazol-2-yl)benzamide] results in increased expression of RPL22L1 mRNA (PMID 27188386)
- [NOG protein co-treated with entinostat co-treated with dorsomorphin co-treated with 4-(5-benzo(1,3)dioxol-5-yl-4-pyridin-2-yl-1H-imidazol-2-yl)benzamide] results in increased expression of RPP25 mRNA (PMID 27188386)
- [NOG protein co-treated with entinostat co-treated with dorsomorphin co-treated with 4-(5-benzo(1,3)dioxol-5-yl-4-pyridin-2-yl-1H-imidazol-2-yl)benzamide] results in increased expression of RPRML mRNA (PMID 27188386)
- [NOG protein co-treated with entinostat co-treated with dorsomorphin co-treated with 4-(5-benzo(1,3)dioxol-5-yl-4-pyridin-2-yl-1H-imidazol-2-yl)benzamide] results in increased expression of RPRM mRNA (PMID 27188386)
- [NOG protein co-treated with entinostat co-treated with dorsomorphin co-treated with 4-(5-benzo(1,3)dioxol-5-yl-4-pyridin-2-yl-1H-imidazol-2-yl)benzamide] results in increased expression of RPS24 mRNA (PMID 27188386)
- [NOG protein co-treated with entinostat co-treated with dorsomorphin co-treated with 4-(5-benzo(1,3)dioxol-5-yl-4-pyridin-2-yl-1H-imidazol-2-yl)benzamide] results in increased expression of RRBP1 mRNA (PMID 27188386)
- [NOG protein co-treated with entinostat co-treated with dorsomorphin co-treated with 4-(5-benzo(1,3)dioxol-5-yl-4-pyridin-2-yl-1H-imidazol-2-yl)benzamide] results in increased expression of RTN4IP1 mRNA (PMID 27188386)
- [NOG protein co-treated with entinostat co-treated with dorsomorphin co-treated with 4-(5-benzo(1,3)dioxol-5-yl-4-pyridin-2-yl-1H-imidazol-2-yl)benzamide] results in increased expression of RTP1 mRNA (PMID 27188386)
- [NOG protein co-treated with entinostat co-treated with dorsomorphin co-treated with 4-(5-benzo(1,3)dioxol-5-yl-4-pyridin-2-yl-1H-imidazol-2-yl)benzamide] results in increased expression of RUNX1T1 mRNA (PMID 27188386)
- [NOG protein co-treated with entinostat co-treated with dorsomorphin co-treated with 4-(5-benzo(1,3)dioxol-5-yl-4-pyridin-2-yl-1H-imidazol-2-yl)benzamide] results in increased expression of RUNX3 mRNA (PMID 27188386)
- [NOG protein co-treated with entinostat co-treated with dorsomorphin co-treated with 4-(5-benzo(1,3)dioxol-5-yl-4-pyridin-2-yl-1H-imidazol-2-yl)benzamide] results in increased expression of S100A10 mRNA (PMID 27188386)
- [NOG protein co-treated with entinostat co-treated with dorsomorphin co-treated with 4-(5-benzo(1,3)dioxol-5-yl-4-pyridin-2-yl-1H-imidazol-2-yl)benzamide] results in increased expression of S100A4 mRNA (PMID 27188386)
- [NOG protein co-treated with entinostat co-treated with dorsomorphin co-treated with 4-(5-benzo(1,3)dioxol-5-yl-4-pyridin-2-yl-1H-imidazol-2-yl)benzamide] results in increased expression of S100A6 mRNA (PMID 27188386)
- [NOG protein co-treated with entinostat co-treated with dorsomorphin co-treated with 4-(5-benzo(1,3)dioxol-5-yl-4-pyridin-2-yl-1H-imidazol-2-yl)benzamide] results in increased expression of S1PR5 mRNA (PMID 27188386)
- [NOG protein co-treated with entinostat co-treated with dorsomorphin co-treated with 4-(5-benzo(1,3)dioxol-5-yl-4-pyridin-2-yl-1H-imidazol-2-yl)benzamide] results in increased expression of SAMHD1 mRNA (PMID 27188386)
- [NOG protein co-treated with entinostat co-treated with dorsomorphin co-treated with 4-(5-benzo(1,3)dioxol-5-yl-4-pyridin-2-yl-1H-imidazol-2-yl)benzamide] results in increased expression of SC5D mRNA (PMID 27188386)
- [NOG protein co-treated with entinostat co-treated with dorsomorphin co-treated with 4-(5-benzo(1,3)dioxol-5-yl-4-pyridin-2-yl-1H-imidazol-2-yl)benzamide] results in increased expression of SCARB1 mRNA (PMID 27188386)
- [NOG protein co-treated with entinostat co-treated with dorsomorphin co-treated with 4-(5-benzo(1,3)dioxol-5-yl-4-pyridin-2-yl-1H-imidazol-2-yl)benzamide] results in increased expression of SCG3 mRNA (PMID 27188386)
- [NOG protein co-treated with entinostat co-treated with dorsomorphin co-treated with 4-(5-benzo(1,3)dioxol-5-yl-4-pyridin-2-yl-1H-imidazol-2-yl)benzamide] results in increased expression of SCGB3A2 mRNA (PMID 27188386)
- [NOG protein co-treated with entinostat co-treated with dorsomorphin co-treated with 4-(5-benzo(1,3)dioxol-5-yl-4-pyridin-2-yl-1H-imidazol-2-yl)benzamide] results in increased expression of SCNN1A mRNA (PMID 27188386)
- [NOG protein co-treated with entinostat co-treated with dorsomorphin co-treated with 4-(5-benzo(1,3)dioxol-5-yl-4-pyridin-2-yl-1H-imidazol-2-yl)benzamide] results in increased expression of SCNN1G mRNA (PMID 27188386)
- [NOG protein co-treated with entinostat co-treated with dorsomorphin co-treated with 4-(5-benzo(1,3)dioxol-5-yl-4-pyridin-2-yl-1H-imidazol-2-yl)benzamide] results in increased expression of SEC24D mRNA (PMID 27188386)
- [NOG protein co-treated with entinostat co-treated with dorsomorphin co-treated with 4-(5-benzo(1,3)dioxol-5-yl-4-pyridin-2-yl-1H-imidazol-2-yl)benzamide] results in increased expression of SEL1L3 mRNA (PMID 27188386)
- [NOG protein co-treated with entinostat co-treated with dorsomorphin co-treated with 4-(5-benzo(1,3)dioxol-5-yl-4-pyridin-2-yl-1H-imidazol-2-yl)benzamide] results in increased expression of SELENOP mRNA (PMID 27188386)
- [NOG protein co-treated with entinostat co-treated with dorsomorphin co-treated with 4-(5-benzo(1,3)dioxol-5-yl-4-pyridin-2-yl-1H-imidazol-2-yl)benzamide] results in increased expression of SEMA3B mRNA (PMID 27188386)
- [NOG protein co-treated with entinostat co-treated with dorsomorphin co-treated with 4-(5-benzo(1,3)dioxol-5-yl-4-pyridin-2-yl-1H-imidazol-2-yl)benzamide] results in increased expression of SEMA3E mRNA (PMID 27188386)
- [NOG protein co-treated with entinostat co-treated with dorsomorphin co-treated with 4-(5-benzo(1,3)dioxol-5-yl-4-pyridin-2-yl-1H-imidazol-2-yl)benzamide] results in increased expression of SEMA6A mRNA (PMID 27188386)
- [NOG protein co-treated with entinostat co-treated with dorsomorphin co-treated with 4-(5-benzo(1,3)dioxol-5-yl-4-pyridin-2-yl-1H-imidazol-2-yl)benzamide] results in increased expression of SEPTIN6 mRNA (PMID 27188386)
- [NOG protein co-treated with entinostat co-treated with dorsomorphin co-treated with 4-(5-benzo(1,3)dioxol-5-yl-4-pyridin-2-yl-1H-imidazol-2-yl)benzamide] results in increased expression of SERPINA5 mRNA (PMID 27188386)
- [NOG protein co-treated with entinostat co-treated with dorsomorphin co-treated with 4-(5-benzo(1,3)dioxol-5-yl-4-pyridin-2-yl-1H-imidazol-2-yl)benzamide] results in increased expression of SERPINB6 mRNA (PMID 27188386)
- [NOG protein co-treated with entinostat co-treated with dorsomorphin co-treated with 4-(5-benzo(1,3)dioxol-5-yl-4-pyridin-2-yl-1H-imidazol-2-yl)benzamide] results in increased expression of SERPINB9 mRNA (PMID 27188386)
- [NOG protein co-treated with entinostat co-treated with dorsomorphin co-treated with 4-(5-benzo(1,3)dioxol-5-yl-4-pyridin-2-yl-1H-imidazol-2-yl)benzamide] results in increased expression of SERPINE1 mRNA (PMID 27188386)
- [NOG protein co-treated with entinostat co-treated with dorsomorphin co-treated with 4-(5-benzo(1,3)dioxol-5-yl-4-pyridin-2-yl-1H-imidazol-2-yl)benzamide] results in increased expression of SEZ6 mRNA (PMID 27188386)
- [NOG protein co-treated with entinostat co-treated with dorsomorphin co-treated with 4-(5-benzo(1,3)dioxol-5-yl-4-pyridin-2-yl-1H-imidazol-2-yl)benzamide] results in increased expression of SFMBT2 mRNA (PMID 27188386)
- [NOG protein co-treated with entinostat co-treated with dorsomorphin co-treated with 4-(5-benzo(1,3)dioxol-5-yl-4-pyridin-2-yl-1H-imidazol-2-yl)benzamide] results in increased expression of SGK3 mRNA (PMID 27188386)
- [NOG protein co-treated with entinostat co-treated with dorsomorphin co-treated with 4-(5-benzo(1,3)dioxol-5-yl-4-pyridin-2-yl-1H-imidazol-2-yl)benzamide] results in increased expression of SH2B3 mRNA (PMID 27188386)
- [NOG protein co-treated with entinostat co-treated with dorsomorphin co-treated with 4-(5-benzo(1,3)dioxol-5-yl-4-pyridin-2-yl-1H-imidazol-2-yl)benzamide] results in increased expression of SH2D3A mRNA (PMID 27188386)
- [NOG protein co-treated with entinostat co-treated with dorsomorphin co-treated with 4-(5-benzo(1,3)dioxol-5-yl-4-pyridin-2-yl-1H-imidazol-2-yl)benzamide] results in increased expression of SH3KBP1 mRNA (PMID 27188386)
- [NOG protein co-treated with entinostat co-treated with dorsomorphin co-treated with 4-(5-benzo(1,3)dioxol-5-yl-4-pyridin-2-yl-1H-imidazol-2-yl)benzamide] results in increased expression of SHB mRNA (PMID 27188386)
- [NOG protein co-treated with entinostat co-treated with dorsomorphin co-treated with 4-(5-benzo(1,3)dioxol-5-yl-4-pyridin-2-yl-1H-imidazol-2-yl)benzamide] results in increased expression of SHE mRNA (PMID 27188386)
- [NOG protein co-treated with entinostat co-treated with dorsomorphin co-treated with 4-(5-benzo(1,3)dioxol-5-yl-4-pyridin-2-yl-1H-imidazol-2-yl)benzamide] results in increased expression of SHFL mRNA (PMID 27188386)
- [NOG protein co-treated with entinostat co-treated with dorsomorphin co-treated with 4-(5-benzo(1,3)dioxol-5-yl-4-pyridin-2-yl-1H-imidazol-2-yl)benzamide] results in increased expression of SKAP2 mRNA (PMID 27188386)
- [NOG protein co-treated with entinostat co-treated with dorsomorphin co-treated with 4-(5-benzo(1,3)dioxol-5-yl-4-pyridin-2-yl-1H-imidazol-2-yl)benzamide] results in increased expression of SLC10A4 mRNA (PMID 27188386)
- [NOG protein co-treated with entinostat co-treated with dorsomorphin co-treated with 4-(5-benzo(1,3)dioxol-5-yl-4-pyridin-2-yl-1H-imidazol-2-yl)benzamide] results in increased expression of SLC15A3 mRNA (PMID 27188386)
- [NOG protein co-treated with entinostat co-treated with dorsomorphin co-treated with 4-(5-benzo(1,3)dioxol-5-yl-4-pyridin-2-yl-1H-imidazol-2-yl)benzamide] results in increased expression of SLC16A1-AS1 mRNA (PMID 27188386)
- [NOG protein co-treated with entinostat co-treated with dorsomorphin co-treated with 4-(5-benzo(1,3)dioxol-5-yl-4-pyridin-2-yl-1H-imidazol-2-yl)benzamide] results in increased expression of SLC16A1 mRNA (PMID 27188386)
- [NOG protein co-treated with entinostat co-treated with dorsomorphin co-treated with 4-(5-benzo(1,3)dioxol-5-yl-4-pyridin-2-yl-1H-imidazol-2-yl)benzamide] results in increased expression of SLC18A2 mRNA (PMID 27188386)
- [NOG protein co-treated with entinostat co-treated with dorsomorphin co-treated with 4-(5-benzo(1,3)dioxol-5-yl-4-pyridin-2-yl-1H-imidazol-2-yl)benzamide] results in increased expression of SLC18B1 mRNA (PMID 27188386)
- [NOG protein co-treated with entinostat co-treated with dorsomorphin co-treated with 4-(5-benzo(1,3)dioxol-5-yl-4-pyridin-2-yl-1H-imidazol-2-yl)benzamide] results in increased expression of SLC24A3 mRNA (PMID 27188386)
- [NOG protein co-treated with entinostat co-treated with dorsomorphin co-treated with 4-(5-benzo(1,3)dioxol-5-yl-4-pyridin-2-yl-1H-imidazol-2-yl)benzamide] results in increased expression of SLC25A12 mRNA (PMID 27188386)
- [NOG protein co-treated with entinostat co-treated with dorsomorphin co-treated with 4-(5-benzo(1,3)dioxol-5-yl-4-pyridin-2-yl-1H-imidazol-2-yl)benzamide] results in increased expression of SLC2A3 mRNA (PMID 27188386)
- [NOG protein co-treated with entinostat co-treated with dorsomorphin co-treated with 4-(5-benzo(1,3)dioxol-5-yl-4-pyridin-2-yl-1H-imidazol-2-yl)benzamide] results in increased expression of SLC35D3 mRNA (PMID 27188386)
- [NOG protein co-treated with entinostat co-treated with dorsomorphin co-treated with 4-(5-benzo(1,3)dioxol-5-yl-4-pyridin-2-yl-1H-imidazol-2-yl)benzamide] results in increased expression of SLC35G2 mRNA (PMID 27188386)
- [NOG protein co-treated with entinostat co-treated with dorsomorphin co-treated with 4-(5-benzo(1,3)dioxol-5-yl-4-pyridin-2-yl-1H-imidazol-2-yl)benzamide] results in increased expression of SLC38A5 mRNA (PMID 27188386)
- [NOG protein co-treated with entinostat co-treated with dorsomorphin co-treated with 4-(5-benzo(1,3)dioxol-5-yl-4-pyridin-2-yl-1H-imidazol-2-yl)benzamide] results in increased expression of SLC39A14 mRNA (PMID 27188386)
- [NOG protein co-treated with entinostat co-treated with dorsomorphin co-treated with 4-(5-benzo(1,3)dioxol-5-yl-4-pyridin-2-yl-1H-imidazol-2-yl)benzamide] results in increased expression of SLC3A2 mRNA (PMID 27188386)
- [NOG protein co-treated with entinostat co-treated with dorsomorphin co-treated with 4-(5-benzo(1,3)dioxol-5-yl-4-pyridin-2-yl-1H-imidazol-2-yl)benzamide] results in increased expression of SLC43A1 mRNA (PMID 27188386)
- [NOG protein co-treated with entinostat co-treated with dorsomorphin co-treated with 4-(5-benzo(1,3)dioxol-5-yl-4-pyridin-2-yl-1H-imidazol-2-yl)benzamide] results in increased expression of SLC44A3 mRNA (PMID 27188386)
- [NOG protein co-treated with entinostat co-treated with dorsomorphin co-treated with 4-(5-benzo(1,3)dioxol-5-yl-4-pyridin-2-yl-1H-imidazol-2-yl)benzamide] results in increased expression of SLC47A1 mRNA (PMID 27188386)
- [NOG protein co-treated with entinostat co-treated with dorsomorphin co-treated with 4-(5-benzo(1,3)dioxol-5-yl-4-pyridin-2-yl-1H-imidazol-2-yl)benzamide] results in increased expression of SLC4A11 mRNA (PMID 27188386)
- [NOG protein co-treated with entinostat co-treated with dorsomorphin co-treated with 4-(5-benzo(1,3)dioxol-5-yl-4-pyridin-2-yl-1H-imidazol-2-yl)benzamide] results in increased expression of SLC52A3 mRNA (PMID 27188386)
- [NOG protein co-treated with entinostat co-treated with dorsomorphin co-treated with 4-(5-benzo(1,3)dioxol-5-yl-4-pyridin-2-yl-1H-imidazol-2-yl)benzamide] results in increased expression of SLC7A10 mRNA (PMID 27188386)
- [NOG protein co-treated with entinostat co-treated with dorsomorphin co-treated with 4-(5-benzo(1,3)dioxol-5-yl-4-pyridin-2-yl-1H-imidazol-2-yl)benzamide] results in increased expression of SLC7A11 mRNA (PMID 27188386)
- [NOG protein co-treated with entinostat co-treated with dorsomorphin co-treated with 4-(5-benzo(1,3)dioxol-5-yl-4-pyridin-2-yl-1H-imidazol-2-yl)benzamide] results in increased expression of SLC7A3 mRNA (PMID 27188386)
- [NOG protein co-treated with entinostat co-treated with dorsomorphin co-treated with 4-(5-benzo(1,3)dioxol-5-yl-4-pyridin-2-yl-1H-imidazol-2-yl)benzamide] results in increased expression of SLC7A5 mRNA (PMID 27188386)
- [NOG protein co-treated with entinostat co-treated with dorsomorphin co-treated with 4-(5-benzo(1,3)dioxol-5-yl-4-pyridin-2-yl-1H-imidazol-2-yl)benzamide] results in increased expression of SLCO4A1 mRNA (PMID 27188386)
- [NOG protein co-treated with entinostat co-treated with dorsomorphin co-treated with 4-(5-benzo(1,3)dioxol-5-yl-4-pyridin-2-yl-1H-imidazol-2-yl)benzamide] results in increased expression of SLCO4C1 mRNA (PMID 27188386)
- [NOG protein co-treated with entinostat co-treated with dorsomorphin co-treated with 4-(5-benzo(1,3)dioxol-5-yl-4-pyridin-2-yl-1H-imidazol-2-yl)benzamide] results in increased expression of SLFN13 mRNA (PMID 27188386)
- [NOG protein co-treated with entinostat co-treated with dorsomorphin co-treated with 4-(5-benzo(1,3)dioxol-5-yl-4-pyridin-2-yl-1H-imidazol-2-yl)benzamide] results in increased expression of SLIT1 mRNA (PMID 27188386)
- [NOG protein co-treated with entinostat co-treated with dorsomorphin co-treated with 4-(5-benzo(1,3)dioxol-5-yl-4-pyridin-2-yl-1H-imidazol-2-yl)benzamide] results in increased expression of SMAD7 mRNA (PMID 27188386)
- [NOG protein co-treated with entinostat co-treated with dorsomorphin co-treated with 4-(5-benzo(1,3)dioxol-5-yl-4-pyridin-2-yl-1H-imidazol-2-yl)benzamide] results in increased expression of SMARCA2 mRNA (PMID 27188386)
- [NOG protein co-treated with entinostat co-treated with dorsomorphin co-treated with 4-(5-benzo(1,3)dioxol-5-yl-4-pyridin-2-yl-1H-imidazol-2-yl)benzamide] results in increased expression of SMIM24 mRNA (PMID 27188386)
- [NOG protein co-treated with entinostat co-treated with dorsomorphin co-treated with 4-(5-benzo(1,3)dioxol-5-yl-4-pyridin-2-yl-1H-imidazol-2-yl)benzamide] results in increased expression of SMIM3 mRNA (PMID 27188386)
- [NOG protein co-treated with entinostat co-treated with dorsomorphin co-treated with 4-(5-benzo(1,3)dioxol-5-yl-4-pyridin-2-yl-1H-imidazol-2-yl)benzamide] results in increased expression of SMIM43 mRNA (PMID 27188386)
- [NOG protein co-treated with entinostat co-treated with dorsomorphin co-treated with 4-(5-benzo(1,3)dioxol-5-yl-4-pyridin-2-yl-1H-imidazol-2-yl)benzamide] results in increased expression of SMKR1 mRNA (PMID 27188386)
- [NOG protein co-treated with entinostat co-treated with dorsomorphin co-treated with 4-(5-benzo(1,3)dioxol-5-yl-4-pyridin-2-yl-1H-imidazol-2-yl)benzamide] results in increased expression of SMOC2 mRNA (PMID 27188386)
- [NOG protein co-treated with entinostat co-treated with dorsomorphin co-treated with 4-(5-benzo(1,3)dioxol-5-yl-4-pyridin-2-yl-1H-imidazol-2-yl)benzamide] results in increased expression of SMPDL3B mRNA (PMID 27188386)
- [NOG protein co-treated with entinostat co-treated with dorsomorphin co-treated with 4-(5-benzo(1,3)dioxol-5-yl-4-pyridin-2-yl-1H-imidazol-2-yl)benzamide] results in increased expression of SOAT1 mRNA (PMID 27188386)
- [NOG protein co-treated with entinostat co-treated with dorsomorphin co-treated with 4-(5-benzo(1,3)dioxol-5-yl-4-pyridin-2-yl-1H-imidazol-2-yl)benzamide] results in increased expression of SOCS1 mRNA (PMID 27188386)
- [NOG protein co-treated with entinostat co-treated with dorsomorphin co-treated with 4-(5-benzo(1,3)dioxol-5-yl-4-pyridin-2-yl-1H-imidazol-2-yl)benzamide] results in increased expression of SOCS2 mRNA (PMID 27188386)
- [NOG protein co-treated with entinostat co-treated with dorsomorphin co-treated with 4-(5-benzo(1,3)dioxol-5-yl-4-pyridin-2-yl-1H-imidazol-2-yl)benzamide] results in increased expression of SOX8 mRNA (PMID 27188386)
- [NOG protein co-treated with entinostat co-treated with dorsomorphin co-treated with 4-(5-benzo(1,3)dioxol-5-yl-4-pyridin-2-yl-1H-imidazol-2-yl)benzamide] results in increased expression of SP140L mRNA (PMID 27188386)
- [NOG protein co-treated with entinostat co-treated with dorsomorphin co-treated with 4-(5-benzo(1,3)dioxol-5-yl-4-pyridin-2-yl-1H-imidazol-2-yl)benzamide] results in increased expression of SP5 mRNA (PMID 27188386)
- [NOG protein co-treated with entinostat co-treated with dorsomorphin co-treated with 4-(5-benzo(1,3)dioxol-5-yl-4-pyridin-2-yl-1H-imidazol-2-yl)benzamide] results in increased expression of SPAG1 mRNA (PMID 27188386)
- [NOG protein co-treated with entinostat co-treated with dorsomorphin co-treated with 4-(5-benzo(1,3)dioxol-5-yl-4-pyridin-2-yl-1H-imidazol-2-yl)benzamide] results in increased expression of SPINK2 mRNA (PMID 27188386)
- [NOG protein co-treated with entinostat co-treated with dorsomorphin co-treated with 4-(5-benzo(1,3)dioxol-5-yl-4-pyridin-2-yl-1H-imidazol-2-yl)benzamide] results in increased expression of SPMIP6 mRNA (PMID 27188386)
- [NOG protein co-treated with entinostat co-treated with dorsomorphin co-treated with 4-(5-benzo(1,3)dioxol-5-yl-4-pyridin-2-yl-1H-imidazol-2-yl)benzamide] results in increased expression of SPP1 mRNA (PMID 27188386)
- [NOG protein co-treated with entinostat co-treated with dorsomorphin co-treated with 4-(5-benzo(1,3)dioxol-5-yl-4-pyridin-2-yl-1H-imidazol-2-yl)benzamide] results in increased expression of SPTLC2 mRNA (PMID 27188386)
- [NOG protein co-treated with entinostat co-treated with dorsomorphin co-treated with 4-(5-benzo(1,3)dioxol-5-yl-4-pyridin-2-yl-1H-imidazol-2-yl)benzamide] results in increased expression of SREBF1 mRNA (PMID 27188386)
- [NOG protein co-treated with entinostat co-treated with dorsomorphin co-treated with 4-(5-benzo(1,3)dioxol-5-yl-4-pyridin-2-yl-1H-imidazol-2-yl)benzamide] results in increased expression of SRPX mRNA (PMID 27188386)
- [NOG protein co-treated with entinostat co-treated with dorsomorphin co-treated with 4-(5-benzo(1,3)dioxol-5-yl-4-pyridin-2-yl-1H-imidazol-2-yl)benzamide] results in increased expression of SSTR2 mRNA (PMID 27188386)
- [NOG protein co-treated with entinostat co-treated with dorsomorphin co-treated with 4-(5-benzo(1,3)dioxol-5-yl-4-pyridin-2-yl-1H-imidazol-2-yl)benzamide] results in increased expression of STAR mRNA (PMID 27188386)
- [NOG protein co-treated with entinostat co-treated with dorsomorphin co-treated with 4-(5-benzo(1,3)dioxol-5-yl-4-pyridin-2-yl-1H-imidazol-2-yl)benzamide] results in increased expression of STAT6 mRNA (PMID 27188386)
- [NOG protein co-treated with entinostat co-treated with dorsomorphin co-treated with 4-(5-benzo(1,3)dioxol-5-yl-4-pyridin-2-yl-1H-imidazol-2-yl)benzamide] results in increased expression of STC2 mRNA (PMID 27188386)
- [NOG protein co-treated with entinostat co-treated with dorsomorphin co-treated with 4-(5-benzo(1,3)dioxol-5-yl-4-pyridin-2-yl-1H-imidazol-2-yl)benzamide] results in increased expression of STEAP1 mRNA (PMID 27188386)
- [NOG protein co-treated with entinostat co-treated with dorsomorphin co-treated with 4-(5-benzo(1,3)dioxol-5-yl-4-pyridin-2-yl-1H-imidazol-2-yl)benzamide] results in increased expression of STEAP2 mRNA (PMID 27188386)
- [NOG protein co-treated with entinostat co-treated with dorsomorphin co-treated with 4-(5-benzo(1,3)dioxol-5-yl-4-pyridin-2-yl-1H-imidazol-2-yl)benzamide] results in increased expression of STEAP3 mRNA (PMID 27188386)
- [NOG protein co-treated with entinostat co-treated with dorsomorphin co-treated with 4-(5-benzo(1,3)dioxol-5-yl-4-pyridin-2-yl-1H-imidazol-2-yl)benzamide] results in increased expression of STRA6 mRNA (PMID 27188386)
- [NOG protein co-treated with entinostat co-treated with dorsomorphin co-treated with 4-(5-benzo(1,3)dioxol-5-yl-4-pyridin-2-yl-1H-imidazol-2-yl)benzamide] results in increased expression of SULT1A1 mRNA (PMID 27188386)
- [NOG protein co-treated with entinostat co-treated with dorsomorphin co-treated with 4-(5-benzo(1,3)dioxol-5-yl-4-pyridin-2-yl-1H-imidazol-2-yl)benzamide] results in increased expression of SULT1A2 mRNA (PMID 27188386)
- [NOG protein co-treated with entinostat co-treated with dorsomorphin co-treated with 4-(5-benzo(1,3)dioxol-5-yl-4-pyridin-2-yl-1H-imidazol-2-yl)benzamide] results in increased expression of SULT1C2 mRNA (PMID 27188386)
- [NOG protein co-treated with entinostat co-treated with dorsomorphin co-treated with 4-(5-benzo(1,3)dioxol-5-yl-4-pyridin-2-yl-1H-imidazol-2-yl)benzamide] results in increased expression of SUSD2 mRNA (PMID 27188386)
- [NOG protein co-treated with entinostat co-treated with dorsomorphin co-treated with 4-(5-benzo(1,3)dioxol-5-yl-4-pyridin-2-yl-1H-imidazol-2-yl)benzamide] results in increased expression of SUSD3 mRNA (PMID 27188386)
- [NOG protein co-treated with entinostat co-treated with dorsomorphin co-treated with 4-(5-benzo(1,3)dioxol-5-yl-4-pyridin-2-yl-1H-imidazol-2-yl)benzamide] results in increased expression of SVOPL mRNA (PMID 27188386)
- [NOG protein co-treated with entinostat co-treated with dorsomorphin co-treated with 4-(5-benzo(1,3)dioxol-5-yl-4-pyridin-2-yl-1H-imidazol-2-yl)benzamide] results in increased expression of SYK mRNA (PMID 27188386)
- [NOG protein co-treated with entinostat co-treated with dorsomorphin co-treated with 4-(5-benzo(1,3)dioxol-5-yl-4-pyridin-2-yl-1H-imidazol-2-yl)benzamide] results in increased expression of SYNGR1 mRNA (PMID 27188386)
- [NOG protein co-treated with entinostat co-treated with dorsomorphin co-treated with 4-(5-benzo(1,3)dioxol-5-yl-4-pyridin-2-yl-1H-imidazol-2-yl)benzamide] results in increased expression of SYNM mRNA (PMID 27188386)
- [NOG protein co-treated with entinostat co-treated with dorsomorphin co-treated with 4-(5-benzo(1,3)dioxol-5-yl-4-pyridin-2-yl-1H-imidazol-2-yl)benzamide] results in increased expression of SYT2 mRNA (PMID 27188386)
- [NOG protein co-treated with entinostat co-treated with dorsomorphin co-treated with 4-(5-benzo(1,3)dioxol-5-yl-4-pyridin-2-yl-1H-imidazol-2-yl)benzamide] results in increased expression of TAC1 mRNA (PMID 27188386)
